SynGO synapse annotation of Lrfn1
Organism: Rattus norvegicus
Type: Gene Ontology causal activity model
Rationale: LRFN1 was enriched in postsynaptic density fractions. 15/01/2018 Pim - Fig.3: "SALM2 Colocalizes and Associates with PSD-95 at Excitatory Synapses" - Based on the known transmembrane topology of the protein, the "integral component of ... membrane" term was chosen.. Experimental description: Experimental Procedures Brain Fractionation and Coimmunoprecipitation Subcellular and PSD fractions of adult rat brain were prepared. 15/01/2018 Pim - Overexpressed SALM2 is of rat species: ". Full-length rat SALM2 (aa 1-766) was PCR-amplified from a rat brain cDNA library"

Annotated activities:
1. activity of Lrfn1 [cell fractionation, cell-based assay, confocal microscopy, direct assay, immunodetection assay, qualitative western immunoblotting: PMID 16630835]
   occurs in: postsynaptic density membrane (part of hippocampal formation) [PMID 16630835]

Gene products: Lrfn1